MEP/DOXP Pathway (SMP0121208, PW122502)

Organism: Arabidopsis thaliana
Category: Metabolite Pathway / Metabolic

Reactions:
1. D-Glyceraldehyde 3-phosphate + Pyruvic acid => 1-Deoxy-D-xylulose 5-phosphate; catalyst: 1-deoxy-D-xylulose 5-phosphate synthase 1; in Chloroplast
2. Hydrogen Ion + 1-Deoxy-D-xylulose 5-phosphate + NADPH => 2-C-methyl-D-erythritol 4-phosphate + NADP; catalyst: 1-deoxy-D-xylulose 5-phosphate reductoisomerase, chloroplastic (DXR); in Chloroplast
3. Cytidine triphosphate + Hydrogen Ion + 2-C-methyl-D-erythritol 4-phosphate => 4-(cytidine 5'-diphospho)-2-C-methyl-D-erythritol + Pyrophosphate; catalyst: 2-C-methyl-D-erythritol 4-phosphate cytidylyltransferase, chloroplastic (ISPD); EC 2.7.7.60
4. Hydrogen Ion + 4-(cytidine 5'-diphospho)-2-C-methyl-D-erythritol + Adenosine diphosphate => 2-phospho-4-(cytidine 5'-diphospho)-2-C-methyl-D-erythritol + Adenosine triphosphate; catalyst: 4-diphosphocytidyl-2-C-methyl-D-erythritol kinase, chloroplastic (CDPMEK); EC 2.7.1.148; in Chloroplast
5. 2-phospho-4-(cytidine 5'-diphospho)-2-C-methyl-D-erythritol + Cytidine monophosphate => 2-C-Methyl-D-erythritol-2,4-cyclodiphosphate; catalyst: 2-C-methyl-D-erythritol 2,4-cyclodiphosphate synthase, chloroplastic (ISPF); EC 4.6.1.12; in Chloroplast
6. 2-C-Methyl-D-erythritol-2,4-cyclodiphosphate + Hydrogen Ion => Water + 1-Hydroxy-2-methyl-2-butenyl 4-diphosphate + 2 2Fe-2S; catalyst: 4-hydroxy-3-methylbut-2-en-1-yl diphosphate synthase (ferredoxin), chloroplastic (HDS); EC 1.17.7.1; in Chloroplast
7. 2 Reduced ferredoxin + 2 Hydrogen Ion + 1-Hydroxy-2-methyl-2-butenyl 4-diphosphate => Water + Dimethylallylpyrophosphate + 2 Oxidized ferredoxin; catalyst: 4-hydroxy-3-methylbut-2-enyl diphosphate reductase, chloroplastic (HDR); in Chloroplast
8. 2 Reduced ferredoxin + 2 Hydrogen Ion + 1-Hydroxy-2-methyl-2-butenyl 4-diphosphate => Isopentenyl pyrophosphate + Water + 2 Oxidized ferredoxin; catalyst: 4-hydroxy-3-methylbut-2-enyl diphosphate reductase, chloroplastic (HDR); EC 1.17.7.4; in Chloroplast
9. Isopentenyl pyrophosphate <=> Dimethylallylpyrophosphate; catalyst: Isopentenyl-diphosphate Delta-isomerase II, chloroplastic (IPP2); EC 5.3.3.2
10. Dimethylallylpyrophosphate + Isopentenyl pyrophosphate => Pyrophosphate + Geranyl-PP; catalyst: Geranylgeranyl pyrophosphate synthase 6, mitochondrial (GGPP6); EC 2.5.1.-,2.5.1.1, 2.5.1.29, 2.5.1.10; in Mitochondrion

Linked pathways:
Monoterpenoid Biosynthesis (SMP0014204) via Geranyl-PP; Glycolysis (SMP0000859) via D-Glyceraldehyde 3-phosphate

Proteins:
4-hydroxy-3-methylbut-2-en-1-yl diphosphate synthase (ferredoxin), chloroplastic (HDS, F4K0E8); 4-hydroxy-3-methylbut-2-enyl diphosphate reductase, chloroplastic (HDR, Q94B35); 1-deoxy-D-xylulose 5-phosphate reductoisomerase, chloroplastic (DXR, Q9XFS9); 2-C-methyl-D-erythritol 4-phosphate cytidylyltransferase, chloroplastic (ISPD, P69834); 4-diphosphocytidyl-2-C-methyl-D-erythritol kinase, chloroplastic (CDPMEK, O81014); 2-C-methyl-D-erythritol 2,4-cyclodiphosphate synthase, chloroplastic (ISPF, Q9CAK8); 1-deoxy-D-xylulose 5-phosphate synthase 1; Isopentenyl-diphosphate Delta-isomerase II, chloroplastic (IPP2, Q42553); Geranylgeranyl pyrophosphate synthase 6, mitochondrial (GGPP6, O22043)

Metabolites:
1-Deoxy-D-xylulose 5-phosphate; 1-Hydroxy-2-methyl-2-butenyl 4-diphosphate; 2-C-Methyl-D-erythritol-2,4-cyclodiphosphate; 2-C-methyl-D-erythritol 4-phosphate; 2-phospho-4-(cytidine 5'-diphospho)-2-C-methyl-D-erythritol; 2Fe-2S; 4-(cytidine 5'-diphospho)-2-C-methyl-D-erythritol; Adenosine diphosphate; Adenosine triphosphate; Cytidine monophosphate; Cytidine triphosphate; D-Glyceraldehyde 3-phosphate; Dimethylallylpyrophosphate; Geranyl-PP; Hydrogen Ion; Isopentenyl pyrophosphate; NADP; NADPH; Oxidized ferredoxin; Pyrophosphate; Pyruvic acid; Reduced ferredoxin; Water

Summary:
The DOXP/MEP pathway, also known as the non-mevalonate pathway, plays an essential role in creating the chemicals needed for many plants to function. This pathway, combined with the MEP/DOXP pathway give many plants their scents, such as cinnamon and ginger, and are responsible for the red colour in tomatoes. Terpenoids, also called isoprenoids, are a substantial yet varied class of organic chemicals that occur naturally. Plant terpenoids have aromatic qualities and are used for this and their role in traditional herbal remedies. The pathway begins with D-glyceraldehyde 3-phosphate, which is produced through glycolysis. Together with pyruvic acid and the enzyme 1-deoxy-D-xylulose 5-phosphate synthase 1, these are catalyzed into 1-deoxy-xylulose 5-phosphate. From there, 1-deoxy-xylulose 5-phosphate teams up with 1-deoxy-D-xylulose 5-phosphate reductoisomerase to create 2-c-methyl-D-erythritol 4-phosphate. Moving along in the chloroplast, after being produced through 2-c-methyl-D-erythritol 4-phosphate and the enzyme 2-c-methyl-D-erythritol 4-phosphate cytidyltransferase,4-cytidine 5'-diphospho)-2-C-methyl-D-erythritol is catalyzed by 4-diphosphocytidyl-2-c-methyl-D-erythritol kinase to create 2-phospho-4-(cytidine 5'-diphospho)-2-c-methyl-D-erythritol. After that, 2-c-methyl-D-erythritol 2,4-cyclodiphosphate synthase uses the newly produced 2-phospho-4-(cytidine 5'-diphospho)-2-c-methyl-D-erythritol to create 2-c-methyl-D-erythritol-2,4-cyclodiphosphate. This compound is then joined with 4-hydroxy-3-methylbut-2-en-1-yl diphosphate synthase to become 1-hydroxy-2-methyl-2-butenyl 4-diphosphate. This compound gets busy soon after its inception, branching off into two separate reactions: first reacting with 4-hydroxy-3-methylbut-2-enyl diphosphate reductase to create isopentenyl pyrophosphate, then reacting with the same enzyme to create dimethylallylpyrophosphate. Dimethylallylpyrophosphate is then looped into another reaction with isopentenyl-diphosphate delta-isomerase II, recreating isopentenyl pyrophosphate. It also reacts with geranylgeranyl pyrophosphate synthase 6, bringing the pathway into the mitochondrion to create geranyl pyrophosphate. This is later followed by a monoterpenoid biosynthesis pathway.

References:
PMID 11833775, PMID 11130713, PMID 27862469, PMID 12177470, PMID 9628582, PMID 10841550, PMID 12029484, PMID 10617197